Compound: 7alpha-Hydroxycholesterol
KEGG compound C03594
Also called: Cholest-5-ene-3beta,7alpha-diol

[Properties]
* Formula: C27H46O2
* Exact mass: 402.3498
* Mol weight: 402.65

[Reactions]
* Cholesterol + Oxygen + [Reduced NADPH---hemoprotein reductase] <=> 7alpha-Hydroxycholesterol + [Oxidized NADPH---hemoprotein reductase] + H2O (R01463, EC 1.14.14.23)
* 7alpha-Hydroxycholesterol + NAD+ <=> 7alpha-Hydroxycholest-4-en-3-one + NADH + H+ (R04263, EC 1.1.1.181)
* 7alpha-Hydroxycholesterol + NADP+ <=> 7alpha-Hydroxycholest-4-en-3-one + NADPH + H+ (R04264, EC 1.1.1.181)

[Pathways]
* Primary bile acid biosynthesis (map00120)
* Metabolic pathways (map01100)

[Modules]
* Bile acid biosynthesis, cholesterol => cholate/chenodeoxycholate (M00104)

[Classification]
* Lipids > ST  Sterol lipids > ST01 Sterols > ST0101 Cholesterol and derivatives

[Cross-references]
* CAS: 566-26-7
* PubChem: 6385
* LIPIDMAPS: LMST01010013
* PDB-CCD: 5JK[PDBj]
